MNXR105860: Y+LAT2 Utilized transport

Reaction: Na(+) [side 1] + L-ornithine [side 2] + L-tyrosine [side 1] = Na(+) [side 2] + L-ornithine [side 1] + L-tyrosine [side 2]
Mass and charge balanced. Transport between compartments.

The same reaction in each source database:
- BiGG r1949 (Y+LAT2 Utilized transport): Sodium [cytosol] + L-Tyrosine [cytosol] + Ornithine [extracellular] = Ornithine [cytosol] + Sodium [extracellular] + L-Tyrosine [extracellular]
- VMH r1949: Sodium [extracellular] + Ornithine [cytosol] + L-tyrosine [extracellular] => Sodium [cytosol] + L-tyrosine [cytosol] + Ornithine [extracellular]
